A schematic presentation of secreted, endocytic, and signaling pattern-recognition receptors
Aspects of Immune Dysfunction in End-stage Renal Disease. Sawako Kato, et al. Clin J Am Soc Nephrol. 2008 Sep;3(5):1526-1533. PMC4571158, Figure 2

A schematic presentation of secreted, endocytic, and signaling pattern-recognition receptors. (A) The lectin pathway of complement activation. Mannose-binding lectin is a secreted pattern-recognition receptor specific for microbial carbohydrates. Binding of mannose-binding lectin to its microbial ligands leads to activation of the complement cascade. (B) Endocytic pattern-recognition receptors stick to pathogen specific cell walls and mediate phagocytosis. The pathogens are digested into antigenic peptides and presented to the major histocompatibility complex (MHC) class II molecules on the surface of APCs. This complex is recognized by T-cell receptors, which leads to T-cell activation. (C) Signaling pattern-recognition receptors, which are represented by Toll-like receptors, recognize pathogen-associated molecular patterns. The activation via these receptors mediates induction of cytokines and costimulatory molecules, for example CD80 and CD86, on the surface of APCs. Thus, pattern-recognition receptors of innate immunity system are instrumental for the adaptive immunity system.

Candidate Homo sapiens genes, from OCR of the figure and alias matching: C4A, C4B, C2, CD28, C3
